Organism: Homo sapiens

Regulation collected from pathway and interaction resources:
- Signalling regulators without a cited paper, each inhibits [this gene product]: HNF1B [Wang]
- TCF7L2 (Transcription factor 7-like 2) induces transcription of [this gene product] [Pavlidis2021; PMID 23295773]

Intercellular roles and location: intracellular

Target: KIF12
Identifier: Q96FN5
Protein name: Kinesin-like protein KIF12